Caption: A schematic representation of the PTN/PTPRZ1 signaling pathway that includes ανβ3 integrin and leads to cMet and mTORC1 activation and enhanced protein synthesis. (A) PTN binds to PTPRZ1 and leads to cMet activation, as previously shown [3]. PTPRZ1 deletion is also known to lead to cMet activation [3]. cMet activates mTORC1, which results in enhanced protein synthesis and cell migration. (B) LM609 and PTN112–136 bind to ανβ3 integrin and activate cMet, mTORC1, and protein synthesis. The arrows signify up-regulation
Paper: Pleiotrophin Activates cMet- and mTORC1-Dependent Protein Synthesis through PTPRZ1—The Role of ανβ3 Integrin. Eleni Mourkogianni, et al. Int J Mol Sci. 2024 Oct;25(19). PMC11477150, F7
Pathway figure: The PTN/PTPRZ1 signaling pathway that includes AνB3 integrin and leads to cMet and mTORC1 activation and enhanced protein synthesis
